# MISCELLANEOUS_MEMBRANE_PROTEIN_FAMILIES_PUTATIVE_GLUCOSYLTRANSFERASE_FAMILY

Organism: Arabidopsis thaliana
Source: PlantGSEA

Miscellaneous Membrane Protein Families ,Putative glucosyltransferase family

Genes (13):
CSLA02, ATCSLA15, CSLC6, CSLA01, CSLA10, ATCSLC08, CSLA07, CSLC12, CSLC5, CSLC04, CSLA03, ATCSLA09, CSLA14

Collection: other
